ZFYVE1: innate immunity interactions
Curated in InnateDB. Organism: Homo sapiens.

- APP interacts with ZFYVE1 (physical association). protein array, PMID 21832049